Potassium Dichromate
Cricetulus griseus, Comparative Toxicogenomics Database, MeSH D011192

Potassium Dichromate results in increased mutagenesis of gene:
- HPRT1 (PMID 1423875)
